[glutamine synthetase]-O(4)-(5'-adenylyl)-L-tyrosine (cpd42051) in ModelSEED biochemistry

Formed in:
- ATP + [glutamine synthetase]-L-tyrosine <=> PPi + [glutamine synthetase]-O(4)-(5'-adenylyl)-L-tyrosine (rxn49213)
Consumed in:
- Phosphate + [glutamine synthetase]-O(4)-(5'-adenylyl)-L-tyrosine <=> ADP + [glutamine synthetase]-L-tyrosine (rxn51779)